Arteriovenous malformations: the newest Sonic hedgehog game in the postnatal brain
Arteriovenous malformations: the newest Sonic hedgehog game in the postnatal brain. Igor Giarretta, et al. Neural Regen Res. 2021 May;16(5):996-998. PMC8178779, F1

Proposed mechanism of Shh contribution to the development of arteriovenous malformations in the brain.In the presence of a genetically or anatomically favorable background, inciting events, such as inflammation, ischemia, hypoxia, or traumatic and toxic injuries, may lead to the upregulation of Shh in a specific brain area, with the activation of the Gli1-dependent canonical pathway, which leads to the upregulation of the VEGF/Notch signaling. Shh upregulation also leads to the activation of COUP-TFII via a non-canonical pathway. The effect of the concomitant activation of Notch and COUP-TFII is the generation of a brain arteriovenous malformation. VEGF: Vascular endothelial growth factor; Shh: Sonic hedgehog.
